Enzyme: iron:rusticyanin reductase
EC 1.16.9.1
Class: Oxidoreductases > Oxidizing metal ions > With a copper protein as acceptor
Systematic name: Fe(II):rusticyanin oxidoreductase
Also called: Cyc2 (ambiguous)

Reaction:
* Fe(II) + rusticyanin = Fe(III) + reduced rusticyanin

Substrates:
* Fe(II); rusticyanin

Products:
* Fe(III); reduced rusticyanin

Comment:
* Contains c-type heme. The enzyme in Acidithiobacillus ferrooxidans is a component of an electron transfer chain from Fe(II), comprising this enzyme, the copper protein rusticyanin, cytochrome c4, and cytochrome c oxidase (EC 7.1.1.9).

Orthologs:
* iron:rusticyanin reductase (cyc2, K20150)

History:
* EC 1.16.9.1 created 2011 as EC 1.16.98.1, transferred 2011 to EC 1.16.9.1

References:
* Blake RC 2nd and Shute EA. Respiratory enzymes of Thiobacillus ferrooxidans. Kinetic properties of an acid-stable iron:rusticyanin oxidoreductase. Biochemistry 33:9220-8 (1994) PMID:8049223
* Appia-Ayme C et al. Characterization and expression of the co-transcribed cyc1 and cyc2 genes encoding the cytochrome c4 (c552) and a high-molecular-mass cytochrome c from Thiobacillus ferrooxidans ATCC 33020. FEMS Microbiol Lett 167:171-7 (1998) PMID:9809418
* Yarzabal A et al. The high-molecular-weight cytochrome c Cyc2 of Acidithiobacillus ferrooxidans is  an outer membrane protein. J Bacteriol 184:313-7 (2002) PMID:11741873
* Yarzabal A et al. Regulation of the expression of the Acidithiobacillus ferrooxidans rus operon encoding two cytochromes c, a cytochrome oxidase and rusticyanin. Microbiology 150:2113-23 (2004) PMID:15256554
* Taha TM et al. Reconstitution of iron oxidase from sulfur-grown Acidithiobacillus ferrooxidans. Appl Environ Microbiol 74:6808-10 (2008) PMID:18791023
* Castelle C et al. A new iron-oxidizing/O2-reducing supercomplex spanning both inner and outer membranes, isolated from the extreme acidophile Acidithiobacillus ferrooxidans. J Biol Chem 283:25803-11 (2008) PMID:18632666
* Quatrini R et al. Extending the models for iron and sulfur oxidation in the extreme acidophile Acidithiobacillus ferrooxidans. BMC Genomics 10:394 (2009) PMID:19703284
